mitofusin 2
KEGG ortholog K06030
Symbol: MFN2, FZO1
EC: 3.6.5.-

Pathways
  Mitophagy - animal (map04137)
  Peroxisome - yeast (map04149)
  Apoptosis - fly (map04214)
  NOD-like receptor signaling pathway (map04621)
  Parkinson disease (map05012)
  Pathways of neurodegeneration - multiple diseases (map05022)

Diseases
  Charcot-Marie-Tooth disease (H00264)
  Multiple symmetric lipomatosis with or without axonal peripheral neuropathy (H02941)

Functional classification
  KEGG Orthology (KO) > Brite Hierarchies > Protein families: genetic information processing > Membrane trafficking
  KEGG Orthology (KO) > Brite Hierarchies > Protein families: genetic information processing > Mitochondrial biogenesis
  Membrane trafficking > Autophagy > Mitophagy > PINK1-Parkin associated proteins
  Membrane trafficking > Autophagy > Other autophagy associated proteins > ER-mitochondria tethering complex
  Mitochondrial biogenesis > Mitochondrial quality control factors > Mitochondrial dynamics > Fission and Fusion factors

Genes in model organisms
  Homo sapiens (human): MFN2
  Mus musculus (house mouse): Mfn2
  Drosophila melanogaster (fruit fly): Marf, fzo
  Caenorhabditis elegans (nematode): fzo-1
  Saccharomyces cerevisiae (budding yeast): FZO1
  Rattus norvegicus (rat): Mfn2
  Danio rerio (zebrafish): mfn2
  Schizosaccharomyces pombe (fission yeast): fzo1

Cross-references
  COG: COG0699
  TC: 1.N.6.1.1 1.N.6.1.2 1.R.1.1.1

References
  Chen KH et al. Dysregulation of HSG triggers vascular proliferative disorders. Nat Cell Biol 6:872-83 (2004) doi:10.1038/ncb1161
  Chen Y and Dorn GW 2nd. PINK1-phosphorylated mitofusin 2 is a Parkin receptor for culling damaged mitochondria. Science 340:471-5 (2013) doi:10.1126/science.1231031
  Hermann GJ et al. Mitochondrial fusion in yeast requires the transmembrane GTPase Fzo1p. J Cell Biol 143:359-73 (1998) PMID:9786948
